IQSEC3 (Homo sapiens): relations recorded in Comparative Toxicogenomics Database
Gene-to-gene relations here were derived automatically, often by joining two papers through a shared chemical. They need not mean that one gene acts on the other.

IQSEC3 has its expression controlled by DLGAP1-AS2 [PMID 33656867].
IQSEC3 is affected by CGP 52608 [PMID 28238834]; Resveratrol [PMID 23557933]; aflatoxin B1 [PMID 30157460]; benzo[a]pyrene [PMID 27901495, 30157460]; benzo[e]pyrene [PMID 30157460]; bisphenol A [PMID 31601247]; butanal [PMID 26079696]; ethylparaben [PMID 37690743]; fulvestrant [PMID 31601247]; lead(0) [PMID 28903495]; methapyrilene [PMID 30157460]; niclosamide [PMID 36318118]; paracetamol [PMID 22230336]; triclosan [PMID 30510588]; valproic acid [PMID 28853863, 29154799, 29201983].
IQSEC3 is in a complex with RORA.